A KEGG module

## Reaction steps
(1) Thiosulfate => Tetrathionate. 2 Thiosulfate + Decylubiquinone <=> Tetrathionate + Decylubiquinol (R07177, EC 1.8.5.2); catalysed by thiosulfate dehydrogenase (quinone) (doxDA, K05908), thiosulfate dehydrogenase (quinone) small subunit (doxA, K16936), thiosulfate dehydrogenase (quinone) large subunit (doxD, K16937). Alternatively: 2 Thiosulfate + 2 Ferricytochrome c <=> Tetrathionate + 2 Ferrocytochrome c (R00029, EC 1.8.2.2); catalysed by thiosulfate dehydrogenase (tsdA, K19713).
(2) Tetrathionate => Sulfur + Thiosulfate + Sulfate. Tetrathionate + H2O <=> Thiosulfate + Sulfur + Sulfate + H+ (R13400, EC 3.12.1.-); catalysed by tetrathionate hydrolase (tetH, K27925).

## Required orthologs, block by block
(1) [complex of thiosulfate dehydrogenase (quinone) large subunit (doxD, K16937) + thiosulfate dehydrogenase (quinone) small subunit (doxA, K16936)] or thiosulfate dehydrogenase (quinone) (doxDA, K05908) or thiosulfate dehydrogenase (tsdA, K19713)
(2) tetrathionate hydrolase (tetH, K27925)

## Logical definition
(K16937+K16936,K05908,K19713) K27925

## Organisms with the complete set
  40 genomes: Archaea 22, Bacteria 18
  Including Acidiferrobacter sp. SPIII_3, Acidiferrobacter thiooxydans, Acidithiobacillus ferrooxidans ATCC 23270, Acidithiobacillus ferrooxidans ATCC 53993, Acidithiobacillus caldus SM-1, Acidithiobacillus caldus ATCC 51756

This module is Sulfur oxidation, tetrathionate intermediate (S4I) pathway, thiosulfate => sulfur + sulfate + thiosulfate.
KEGG module M00984
Class: Pathway modules > Energy metabolism > Sulfur metabolism

## Pathways
  Sulfur metabolism (map00920)
  Metabolic pathways (map01100)
  Microbial metabolism in diverse environments (map01120)
  Sulfur cycle (map01320)

## References
  Twible LE et al. pH and thiosulfate dependent microbial sulfur oxidation strategies across diverse environments. Front Microbiol 15:1426584 (2024) doi:10.3389/fmicb.2024.1426584
